RAB10: pathway-derived functional interactions
Reactome functional interaction network. Organism: Homo sapiens.

RAB10 acts on [activation] CALM3, EXOC1, EXOC2, EXOC3, EXOC4, EXOC5, EXOC6, EXOC7, EXOC8, MYO1C, RALA.
RAB10 is acted on by [activation] LNPEP, TBC1D1, TBC1D4.
RAB10 is acted on by [catalysis] DENND4A, DENND4B, DENND4C.
RAB10 is functionally linked, without direction, to [same complex] CHM, CHML, GDI1, GDI2.
RAB10 is functionally linked, without direction, to [same reaction] C2CD5, MYH9, MYO5A, RAB11A, RAC1, RHOQ.